Organism: Homo sapiens

Steps:

Step 1. Defective HYAL1 does not hydrolyse Chondroitin chains
Failed reaction: it does not take place, and no products form. Normal inputs: H2O + Chondroitin chains
Takes place in: lysosomal lumen
Defective catalyst: HYAL1 mutants, lacking its normal hyalurononglucosaminidase activity (EC 3.2.1.35)
Hyaluronidase 1 (HYAL1) hydrolyses 1-4 linkages between GalNAc and D-glucuronate residues in chondroitin (or dermatan). It also hydrolyses this linkage in hyaluronate, another glycosaminoglycan (GAG) composed of repeating disaccharide units but the only one which is non-sulfated. Defects in HYAL1 (MIM:607071) cause mucopolysaccharidosis type IX (MPS IX, Natowicz syndrome, Hyaluronidase deficiency, MIM:601492), a rare lysosomal storage disease. Triggs-Raine et al. identified a patient with two mutations in HYAL1 alleles, a nonconservative amino acid substitution (Glu268Lys) and a complex intragenic rearrangement (1361del37ins14) that results in a premature termination codon (Triggs-Raine et al. 1999).
Where:
  Chondroitin chains = any of C4S chain, C6S chain, ChEBI:74393 chain, Chondroitin chain
  C4S chain = beta-D-GalNAc-(1->4)-beta-D-GlcA-(1->3)-beta-D-GalNAc4S-(1->4)-beta-D-GlcA-(1->3)-beta-D-Gal-(1->3)-beta-D-Gal-(1->4)-beta-D-Xyl(3-)
  C6S chain = beta-D-GalNAc-(1->4)-beta-D-GlcA-(1->3)-beta-D-GalNAc6S-(1->4)-beta-D-GlcA-(1->3)-beta-D-Gal-(1->3)-beta-D-Gal-(1->4)-beta-D-Xyl(3-)
  ChEBI:74393 chain = beta-D-GalNAc-(1->4)-beta-D-GlcA-(1->3)-beta-D-GalNAc4,6S2-(1->4)-beta-D-GlcA-(1->3)-beta-D-Gal-(1->3)-beta-D-Gal-(1->4)-beta-D-Xyl(4-)
  Chondroitin chain = beta-D-GalNAc-(1->4)-beta-D-GlcA-(1->3)-beta-D-GalNAc-(1->4)-beta-D-GlcA-(1->3)-beta-D-Gal-(1->3)-beta-D-Gal-(1->4)-beta-D-Xyl(2-)
  HYAL1 mutants = any of HYAL1 E268K, HYAL1 V251Ffs*20
  HYAL1 V251Ffs*20: with Replacement of residues 251 to 269 by FRVARIPCGRGIPCGCGCW
PMID: 10339581

Members (1): HYAL1

Pathway: MPS IX - Natowicz syndrome (CS/DS degradation)
Reactome R-HSA-9953097

Part of: Mucopolysaccharidoses

Mucopolysaccharidosis IX (MPS IX, Natowicz syndrome, Hyaluronidase deficiency, MIM:601492) is a rare lysosomal storage disease characterized by high hyaluronan (HA) concentration in the serum resulting from deficiency in hyaluronidase 1 (HYAL1, MIM:607071) which normally hydrolyses 1-4 linkages between N-acetylglucosamine (GlcNAc) and D-glucuronate (GlcA) residues. Symptoms of MPS IX are periodically painful soft tissue masses around the joints, acquired short stature and erosion of the hip joint, although joint movement and intelligence are normal (Natowicz et al. 1996, Triggs-Raine et al. 1999).
PMID: 10339581, 8793927